CSGALNACT1: pathway-derived functional interactions
Reactome functional interaction network. Organism: Homo sapiens.

CSGALNACT1 acts on [catalysis] BCAN, BGN, CSPG4, CSPG5, DCN, NCAN, VCAN.